MNXR160797: Phosphatidylinositol 4-kinase (16:0/20:5(5Z,8Z,11Z,14Z,17Z))

Reaction: Phosphatidylinositol(16:0/20:5(5Z,8Z,11Z,14Z,17Z)) (MNXM1093611) + ATP (MNXM3) = 1-Phosphatidyl-1D-myo-inositol 4-phosphate(16:0/20:5(5Z,8Z,11Z,14Z,17Z)) (MNXM1093667) + ADP (MNXM40333)
Not balanced or not checked.

The same reaction in each source database:
- BiGG PIP4K_PALM_EPA_c (Phosphatidylinositol 4-kinase (16:0/20:5(5Z,8Z,11Z,14Z,17Z))): ADP C10H12N5O10P2 + H+ + 1-Phosphatidyl-1D-myo-inositol 4-phosphate(16:0/20:5(5Z,8Z,11Z,14Z,17Z)) = ATP C10H12N5O13P3 + Phosphatidylinositol(16:0/20:5(5Z,8Z,11Z,14Z,17Z))
